# Complement C3(H2O)
KEGG compound C22539
Also called: Hydrated C3; C3(H2O)

## Properties
* Sequence: (A chain) SVQLTEKRMD KVGKYPKELR KCCEDGMREN PMRFSCQRRT RFISLGEACK KVFLDCCNYI TELRRQHARA SHLGLARSNL DEDIIAEENI VSRSEFPESW LWNVEDLKEP PKNGISTKLM NIFLKDSITT WEILAVSMSD KKGICVADPF EVTVMQDFFI DLRLPYSVVR NEQVEIRAVL YNYRQNQELK VRVELLHNPA FCSLATTKRR HQQTVTIPPK SSLSVPYVIV PLKTGLQEVE VKAAVYHHFI SDGVRKSLKV VPEGIRMNKT VAVRTLDPER LGREGVQKED IPPADLSDQV PDTESETRIL LQGTPVAQMT EDAVDAERLK HLIVTPSGCG EQNMIGMTPT VIAVHYLDET EQWEKFGLEK RQGALELIKK GYTQQLAFRQ PSSAFAAFVK RAPSTWLTAY VVKVFSLAVN LIAIDSQVLC GAVKWLILEK QKPDGVFQED APVIHQEMIG GLRNNNEKDM ALTAFVLISL QEAKDICEEQ VNSLPGSITK AGDFLEANYM NLQRSYTVAI AGYALAQMGR LKGPLLNKFL TTAKDKNRWE DPGKQLYNVE ATSYALLALL QLKDFDFVPP VVRWLNEQRY YGGGYGSTQA TFMVFQALAQ YQKDAPDHQE LNLDVSLQLP SRSSKITHRI HWESASLLRS EETKENEGFT VTAEGKGQGT LSVVTMYHAK AKDQLTCNKF DLKVTIKPAP ETEKRPQDAK NTMILEICTR YRGDQDATMS ILDISMMTGF APDTDDLKQL ANGVDRYISK YELDKAFSDR NTLIIYLDKV SHSEDDCLAF KVHQYFNVEL IQPGAVKVYA YYNLEESCTR FYHPEKEDGK LNKLCRDELC RCAEENCFIQ KSDDKVTLEE RLDKACEPGV DYVYKTRLVK VQLSNDFDEY IMAIEQTIKS GSDEVQVGQQ RTFISPIKCR EALKLEEKKH YLMWGLSSDF WGEKPNLSYI IGKDTWVEHW PEEDECQDEE NQKQCQDLGA FTESMVVFGC PN (Disulfide bridge: 202-842) (B chain) SPMYSIITPN ILRLESEETM VLEAHDAQGD VPVTVTVHDF PGKKLVLSSE KTVLTPATNH MGNVTFTIPA NREFKSEKGR NKFVTVQATF GTQVVEKVVL VSLQSGYLFI QTDKTIYTPG STVLYRIFTV NHKLLPVGRT VMVNIENPEG IPVKQDSLSS QNQLGVLPLS WDIPELVNMG QWKIRAYYEN SPQQVFSTEF EVKEYVLPSF EVIVEPTEKF YYIYNEKGLE VTITARFLYG KKVEGTAFVI FGIQDGEQRI SLPESLKRIP IEDGSGEVVL SRKVLLDGVQ NPRAEDLVGK SLYVSATVIL HSGSDMVQAE RSGIPIVTSP YQIHFTKTPK YFKPGMPFDL MVFVTNPDGS PAYRVPVAVQ GEDTVQSLTQ GDGVAKLSIN THPSQKPLSI TVRTKKQELS EAEQATRTMQ ALPYSTVGNS NNYLHLSVLR TELRPGETLN VNFLLRMDRA HEAKIRYYTY LIMNKGRLLK AGRQVREPGQ DLVVLPLSIT TDFIPSFRLV AYYTLIGASG QREVVADSVW VDVKDSCVGS LVVKSGQSED RQPVPGQQMT LKIEGDHGAR VVLVAVDKGV FVLNKKNKLT QSKIWDVVEK ADIGCTPGSG KDYAGVFSDA GLTFTSSSGQ QTAQRAELQC PQPAA (Disulfide bridge: A145-B537)
* Type: Peptide
* Organism: Homo sapiens

## Pathways
* Complement and coagulation cascades (map04610)

## Networks
* Complement cascade (nt06513)

## Comment
* C3 with a hydrolyzed thioester bond

## Cross-references
* PubChem: 497619898
